ZNF687: innate immunity interactions
Curated in InnateDB. Organism: Homo sapiens.

- EED interacts with ZNF687 (physical association). anti bait coimmunoprecipitation, epithelial cell, prostate gland, PMID 24457600; affinity chromatography technology, PMID 24457600